MNXR167303: reaction in the MetaNetX namespace

Reaction: octadecanoyl-CoA + 1-(9Z-octadecenoyl)-sn-glycero-3-phospho-L-serine = CoA + 1-(9Z-octadecenoyl)-2-octadecanoyl-sn-glycero-3-phospho-L-serine
Mass and charge balanced.
Compounds:
- octadecanoyl-CoA (MNXM1104352; chebi:57394), C39H66N7O17P3S, charge -4, SMILES CCCCCCCCCCCCCCCCCC(=O)SCCNC(=O)CCNC(=O)[C@H](O)C(C)(C)COP(=O)([O-])OP(=O)([O-])OC[C@H]1O[C@@H](N2C=NC3=C2N=CN=C3N)[C@H](O)[C@@H]1OP(=O)([O-])[O-]
- 1-(9Z-octadecenoyl)-sn-glycero-3-phospho-L-serine (MNXM32944; chebi:74617), C24H45NO9P, charge -1, SMILES CCCCCCCC/C=C\CCCCCCCC(=O)OC[C@@H](O)COP(=O)([O-])OC[C@H]([NH3+])C(=O)[O-]
- CoA (MNXM727276; chebi:57287), C21H32N7O16P3S, charge -4, SMILES CC(C)(COP(=O)([O-])OP(=O)([O-])OC[C@H]1O[C@@H](N2C=NC3=C2N=CN=C3N)[C@H](O)[C@@H]1OP(=O)([O-])[O-])[C@@H](O)C(=O)NCCC(=O)NCCS
- 1-(9Z-octadecenoyl)-2-octadecanoyl-sn-glycero-3-phospho-L-serine (MNXM78801; chebi:74902), C42H79NO10P, charge -1, SMILES CCCCCCCC/C=C\CCCCCCCC(=O)OC[C@H](COP(=O)([O-])OC[C@H]([NH3+])C(=O)[O-])OC(=O)CCCCCCCCCCCCCCCCC

The same reaction in each source database:
- Rhea 37403: 1-(9Z-octadecenoyl)-sn-glycero-3-phospho-L-serine + octadecanoyl-CoA = 1-(9Z-octadecenoyl)-2-octadecanoyl-sn-glycero-3-phospho-L-serine + CoA
